Organism: Streptococcus uberis 0140J
Source: RegPrecise 3
Regulator type: Transcription factor
Regulation mode: repressor
Size: 7 genes in 2 operons
Method: comparative genomics reconstruction; positions are relative to the first gene's start codon

Regulated operons:
- ndrH-nrdE. Sites: ACACAATATATAGTGA at -129 (score 5.3); CCCCAAAATATTGTGT at -97 (score 4.7). Genes: ndrH (SUB1224): Glutaredoxin-like protein NrdH; nrdE (SUB1225): Ribonucleotide reductase of class Ib (aerobic), alpha subunit (EC 1.17.4.1).
- nrdD-SDEG_2077-ysjB-SAG2083-nrdG. Sites: AATCAATATATTGTGT at -94 (score 5.7); ACACAAGATATTGATT at -62 (score 5.6). Genes: nrdD (SUB1772): Ribonucleotide reductase of class III (anaerobic), large subunit (EC 1.17.4.2); SDEG_2077 (SUB1771): Conserved hypothetical protein; ysjB (SUB1770): Predicted oxidoreductase; SAG2083 (SUB1769): Predicted acetyltransferase (EC 2.3.1.-); nrdG (SUB1768): Ribonucleotide reductase of class III (anaerobic), activating protein (EC 1.97.1.4).

Regulon: NrdR regulon
Biological process: Deoxyribonucleotide biosynthesis
Effector: Deoxyribonucleotides
Regulator family: NrdR
Regulator locus tag: SUB0381
Regulog: NrdR - Streptococcaceae
